Compound: Alloavicholate
KEGG compound C20866
Also called: Alloavicholic acid; 3alpha,7alpha,16alpha-Trihydroxy-5alpha-cholan-24-oic acid

## Properties
Formula: C24H40O5
Exact mass: 408.2876
Mol weight: 408.57

## Pathways
Secondary bile acid biosynthesis (map00121)

## Classification
Lipids > ST  Sterol lipids > ST04 Bile acids and derivatives > ST0401 C24 bile acids, alcohols, and derivatives

## Cross-references
PubChem: 254741332
LIPIDMAPS: LMST04010449
